Transcription factor: BTF3 (basic transcription factor 3)
Species: Homo sapiens
Database: TRRUST v2
Content: regulatory links found by sentence-based text mining and checked by hand

Activated targets (4):
- ABL2 (ABL proto-oncogene 2, non-receptor tyrosine kinase): PMID 17312387
- ATM (ATM serine/threonine kinase): PMID 17312387
- EPHB2 (EPH receptor B2): PMID 17312387
- HPSE2 (heparanase 2 (inactive)): PMID 17312387

Repressed targets (5):
- IRAG1 (inositol 1,4,5-triphosphate receptor associated 1): PMID 17312387
- MADCAM1 (mucosal vascular addressin cell adhesion molecule 1): PMID 17312387
- NFKB1 (nuclear factor kappa B subunit 1): PMID 17312387
- RRAS2 (RAS related 2): PMID 17312387
- SSPN (sarcospan): PMID 17312387
